Candidate Homo sapiens genes, from OCR of the figure and alias matching: JAK2, HGF, STAT1, STAT3, EGF, SRC, STAT6, IL4, IL13

Caption: Figure 1. Model of the regulation of STAT signaling by PC1. During renal development, membrane-anchored, full-length PC1 may cause direct activation of STAT1 and STAT3 via JAK2 that is associated with its C-terminal cytoplasmic tail. Direct STAT1/3 activation by PC1 would be an intrinsic pathway that is independent of growth factors. It is currently unknown how the direct activation of STAT1/3 by full-length PC1 is regulated. It is possible that an—as yet unidentified—extracellular ligand may trigger STAT1/3 activation, or that the extracellular domain of PC1 engages in homotypic interactions. It is also possible that fluid flow may regulate this activity. During renal injury and in PKD, PC1 appears to undergo proteolytic cleavage that releases its cytoplasmic tail into the cytoplasm. This turns “off” the ability of the remaining membrane-anchored portion of PC1 to activate STAT1/3. However, the soluble PC1 tail can now translocate to the nucleus and co-activate STAT3 that has been activated by prior growth factor signaling. In addition to STAT3, the cleaved PC1 tail can also co-activate STAT6 (bottom) and STAT1 (not shown here). Therefore, the cleaved PC1 tail would have the ability to amplify different signaling pathways that lead to different cellular responses depending on the growth factor and cytokine environment.
Paper: Regulation of STATs by polycystin-1 and their role in polycystic kidney disease. Thomas Weimbs, et al. JAKSTAT. 2013 Apr 1;2(2):e23650. PMC3710321, F1
Pathway figure: Regulation of STATs by polycystin-1 and their role in polycystic kidney disease
